Regulog: CcpA - Bacillales
Species: Bacillales
Database: RegPrecise 3
Biological process: Carbon catabolism
Effector: HPr, phosphocarrier protein
Regulator family: LacI
Regulator type: Transcription factor
Genomes: Bacillus clausii KSM-K16 (121 genes); Oceanobacillus iheyensis HTE831 (84 genes); Bacillus subtilis subsp. subtilis str. 168 (212 genes); Bacillus cereus ATCC 14579 (43 genes); Geobacillus kaustophilus HTA426 (44 genes); Bacillus halodurans C-125 (120 genes); Bacillus licheniformis DSM 13 (193 genes); Bacillus pumilus SAFR-032 (146 genes); Paenibacillus sp. JDR-2 (25 genes); Bacillus amyloliquefaciens FZB42 (177 genes); Anoxybacillus flavithermus WK1 (50 genes)
Most common sites: ATGTAAGCATTTTCTT, TTGAAAGCGCTTTTAT, TTGAAAACGCTTTATA, ATGAAAGCGCAGTCTA, ATGTAAGCGTTTGCTT, TTGATAACGCTTTCGA

Regulated gene orthologs, most conserved first:
- sigL (DNA-directed RNA polymerase sigma subunit SigL): 10 of 11 genomes (ABC3025, OB2441, BSU34200, BC5143, GK3061, BH3563, BLi03678, BPUM_3063, RBAM_031510, Aflv_2521)
- odhA (2-oxoglutarate dehydrogenase E1 component (EC 1.2.4.2)): 10 of 11 genomes (ABC2114, OB1089, BSU19370, BC1252, GK1023, BH2206, BLi02260, BPUM_1862, Pjdr2_4724, RBAM_019130)
- odhB (2-oxoglutarate dehydrogenase E2 component): 10 of 11 genomes (ABC2113, OB1090, BSU19360, BC1251, GK1024, BH2205, BLi02259, BPUM_1861, Pjdr2_4725, RBAM_019120)
- acsA (Acetyl-coenzyme A synthetase (EC 6.2.1.1)): 9 of 11 genomes (ABC2760, OB0022, BSU29680, BH3234, BLi03119, BPUM_2616, Pjdr2_3796, RBAM_026800, Aflv_0462)
- rbsB (Ribose ABC transport system, periplasmic ribose-binding protein RbsB (TC 3.A.1.2.1)): 9 of 11 genomes (ABC3544, OB2572, BSU35960, BH3448, BLi00439, BPUM_3268, Pjdr2_0664, RBAM_033130, Aflv_2668)
- mtlA (PTS family mannitol-permease II, BC component): 9 of 11 genomes (OB2603, BSU03981, GK1948, BH3854, BLi00505, BPUM_0369, Pjdr2_6226, RBAM_004230, Aflv_1566)
- msmX (Maltose/maltodextrin transport ATP-binding protein (EC 3.6.3.19)): 8 of 11 genomes (ABC1514, OB1134, BSU38810, BH1140, BLi01052, BPUM_0922, RBAM_036040, Aflv_2303)
- glpF (Glycerol uptake facilitator protein): 8 of 11 genomes (ABC3383, OB2476, BSU09280, BC1034, GK1359, BH1092, BLi00994, BPUM_0882)
- glpK (Glycerol kinase (EC 2.7.1.30)): 8 of 11 genomes (ABC3384, OB2475, BSU09290, BC1035, GK1360, BH1093, BLi00995, BPUM_0883)
- gmuB (PTS system, cellobiose-specific IIB component (EC 2.7.1.69)): 8 of 11 genomes (ABC0481, OB2760, BSU05810, GK1859, BH3921, BLi02564, BPUM_2121, RBAM_035870)
- gmuC (PTS system, cellobiose-specific IIC component (EC 2.7.1.69)): 8 of 11 genomes (ABC0482, OB2761, BSU05830, GK1857, BH3919, BLi02562, BPUM_2119, RBAM_035890)
- mtlR (Mannitol operon activator, BglG family): 8 of 11 genomes (OB2602, BSU04160, BH3853, BLi00508, BPUM_0388, Pjdr2_6225, RBAM_004390, Aflv_1564)
- mtlF (PTS mannitol-specific enzyme IIA component): 8 of 11 genomes (OB2601, BSU03982, BH3852, BLi00506, BPUM_0370, Pjdr2_6224, RBAM_004240, Aflv_1563)
- mtlD (Mannitol-1-phosphate 5-dehydrogenase (EC 1.1.1.17)): 8 of 11 genomes (OB2600, BSU03990, BH3851, BLi00507, BPUM_0371, Pjdr2_6223, RBAM_004250, Aflv_1562)
- lcfA (Long-chain-fatty-acid--CoA ligase (EC 6.2.1.3)): 7 of 11 genomes (ABC2673, BSU28560, BH3103, BLi03003, BPUM_2513, RBAM_025620, Aflv_0564)
- yqgY (Uncharacterized short membrane protein): 7 of 11 genomes (ABC2500, OB1915, BSU24780, BLi02652, BPUM_2208, Pjdr2_3908, RBAM_023110)
- gmuD (Beta-glucosidase (EC 3.2.1.21)): 7 of 11 genomes (ABC0315, BSU05840, GK1856, BH3918, BLi02560, BPUM_2118, RBAM_035900)
- yngH (Biotin carboxylase of methylcrotonyl-CoA carboxylase (EC 6.3.4.14)): 7 of 11 genomes (ABC1507, BSU18240, GK1599, BH1132, BLi02143, BPUM_1784, RBAM_018370)
- yngHB (Biotin carboxyl carrier protein of methylcrotonyl-CoA carboxylase ( EC:6.4.1.2 )): 7 of 11 genomes (ABC1508, BSU18239, GK1600, BH1133, BLi02142, BPUM_1783, RBAM_018360)
- yngF (Methylglutaconyl-CoA hydratase (EC 4.2.1.18)): 7 of 11 genomes (ABC1509, BSU18220, GK1602, BH1135, BLi02140, BPUM_1781, RBAM_018340)
- yngE (Methylcrotonyl-CoA carboxylase carboxyl transferase subunit (EC 6.4.1.4)): 7 of 11 genomes (ABC1510, BSU18210, GK1603, BH1136, BLi02139, BPUM_1780, RBAM_018330)
- lutA (Predicted L-lactate dehydrogenase, Fe-S oxidoreductase subunit): 7 of 11 genomes (ABC0975, OB0370, BC1303, GK0395, BH1832, RBAM_031470, Aflv_2009)
- lutB (Predicted L-lactate dehydrogenase, Iron-sulfur cluster-binding subunit): 7 of 11 genomes (ABC0976, OB0371, BC1304, GK0394, BH1833, RBAM_031460, Aflv_2008)
- lutC (Predicted L-lactate dehydrogenase, hypothetical protein subunit): 7 of 11 genomes (ABC0977, OB0372, BC1305, GK0393, BH1834, RBAM_031450, Aflv_2007)
- mmgD (Citrate synthase (si) (EC 2.3.3.1)): 7 of 11 genomes (ABC1805, OB2269, BSU24140, BLi03062, BPUM_2556, RBAM_022420, Aflv_0504)
- rbsR (Ribose operon repressor, LacI family): 7 of 11 genomes (ABC3549, OB2577, BSU35910, BC0659, BPUM_3263, RBAM_033080, Aflv_2673)
- rbsK (Ribokinase (EC 2.7.1.15)): 7 of 11 genomes (ABC3548, OB2576, BSU35920, BC0660, BPUM_3264, RBAM_033090, Aflv_2672)
- rbsD (Ribose ABC transport system, high affinity permease RbsD (TC 3.A.1.2.1)): 7 of 11 genomes (ABC3547, OB2575, BSU35930, BC0661, BPUM_3265, RBAM_033100, Aflv_2671)
- rbsA (Ribose ABC transport system, ATP-binding protein RbsA (TC 3.A.1.2.1)): 7 of 11 genomes (ABC3546, OB2574, BSU35940, BC0662, BPUM_3266, RBAM_033110, Aflv_2670)
- rbsC (Ribose ABC transport system, permease protein RbsC (TC 3.A.1.2.1)): 7 of 11 genomes (ABC3545, OB2573, BSU35950, BC0663, BPUM_3267, RBAM_033120, Aflv_2669)
- ndk (Nucleoside diphosphate kinase (EC 2.7.4.6)): 7 of 11 genomes (ABC1890, BSU22730, GK2209, BLi02408, BPUM_2004, RBAM_020890, Aflv_1096)
- fruR (Transcriptional regulator of fructose utilization, DeoR family): 7 of 11 genomes (OB0840, BSU14380, BC3720, BLi01652, BPUM_1334, RBAM_014120, Aflv_1478)
- fruK (Tagatose-6-phosphate kinase (EC 2.7.1.144) / 1-phosphofructokinase (EC 2.7.1.56)): 7 of 11 genomes (OB0839, BSU14390, BC3719, BLi01653, BPUM_1335, RBAM_014130, Aflv_1477)
- fruA (PTS system fructose-specific enzyme II, ABC subunits (EC 2.7.1.69)): 7 of 11 genomes (OB0838, BSU14400, BC3718, BLi01654, BPUM_1336, RBAM_014140, Aflv_1476)
- yngG (Hydroxymethylglutaryl-CoA lyase (EC 4.1.3.4)): 7 of 11 genomes (OB1343, BSU18230, GK1601, BH1134, BLi02141, BPUM_1782, RBAM_018350)
- yngI (Long-chain fatty-acid-CoA ligase (EC 6.2.1.3)): 7 of 11 genomes (OB2217, BSU18250, GK1598, BH1131, BLi02144, BPUM_1785, RBAM_018380)
- sacP (PTS sucrose-specific enzyme IIBC component): 7 of 11 genomes (BSU38050, BC0775, BH1856, BLi04017, BPUM_3452, RBAM_035290, Aflv_2785)
- sacA (Sucrose-6-phosphate hydrolase (EC 3.2.1.26)): 7 of 11 genomes (BSU38040, BC0774, BH1858, BLi04016, BPUM_3451, RBAM_035280, Aflv_2783)
- uxuA (Mannonate dehydratase (EC 4.2.1.8)): 6 of 11 genomes (ABC0631, OB3411, BSU12340, BH0706, BLi02116, RBAM_017980)
- yqgW (Alkaliphily related protein): 6 of 11 genomes (ABC2498, BSU24800, BH2819, BLi02654, BPUM_2210, RBAM_023130)
- xylA (Xylose isomerase (EC 5.3.1.5)): 6 of 11 genomes (ABC0572, BSU17600, GK1875, BH2757, BLi04048, RBAM_017350)
- xylB (Xylulose kinase (EC 2.7.1.17)): 6 of 11 genomes (ABC0573, BSU17610, GK1874, BH2756, BLi04047, RBAM_017360)
- ylbP (Uncharacterized N-acetyltransferase (EC 2.3.1.-)): 6 of 11 genomes (ABC2369, OB1458, BSU15100, BLi01727, BPUM_1403, RBAM_014960)
- citS (Two-component sensor kinase): 6 of 11 genomes (ABC1011, BSU07580, BC0936, BH3839, BLi00225, RBAM_007780)
- citT (Transcriptional regulatory protein): 6 of 11 genomes (ABC1012, BSU07590, BC0937, BH3838, BLi00224, RBAM_007790)
- yqgX (Similar to Hydroxyacylglutathione hydrolase, but in an organism lacking glutathione biosynthesis): 6 of 11 genomes (ABC2499, BSU24790, BH2820, BLi02653, BPUM_2209, RBAM_023120)
- citZ (Citrate synthase (si) (EC 2.3.3.1)): 6 of 11 genomes (ABC2715, BSU29140, BLi03062, BPUM_2556, RBAM_026180, Aflv_0504)
- icd (Isocitrate dehydrogenase [NADP] (EC 1.1.1.42)): 6 of 11 genomes (ABC2714, BSU29130, BLi03061, BPUM_2555, RBAM_026170, Aflv_0505)
- mdh (Malate dehydrogenase (EC 1.1.1.37)): 6 of 11 genomes (ABC2713, BSU29120, BLi03060, BPUM_2554, RBAM_026160, Aflv_0506)
- sdhC (Succinate dehydrogenase cytochrome b558 subunit): 6 of 11 genomes (ABC2664, BSU28450, BC4518, BLi02994, BPUM_2503, RBAM_025520)
- sdhA (Succinate dehydrogenase flavoprotein subunit (EC 1.3.99.1)): 6 of 11 genomes (ABC2663, BSU28440, BC4517, BLi02993, BPUM_2502, RBAM_025510)
- sdhB (Succinate dehydrogenase iron-sulfur protein (EC 1.3.99.1)): 6 of 11 genomes (ABC2662, BSU28430, BC4516, BLi02992, BPUM_2501, RBAM_025500)
- ysmA (4-hydroxybenzoyl-CoA thioesterase, putative): 6 of 11 genomes (ABC2661, BSU28420, BC4515, BLi02991, BPUM_2500, RBAM_025490)
- pta (Phosphate acetyltransferase (EC 2.3.1.8)): 6 of 11 genomes (ABC3910, BSU37660, BH3823, BLi03997, BPUM_3415, RBAM_034850)
- melA (Alpha-galactosidase (EC 3.2.1.22)): 6 of 11 genomes (ABC0732, BSU30300, BH2223, BLi01143, BPUM_1750, RBAM_027220)
- araD (L-ribulose-5-phosphate 4-epimerase (EC 5.1.3.4)): 6 of 11 genomes (ABC0406, OB2798, BSU28780, BLi03026, BPUM_2328, RBAM_025840)
- araA (L-arabinose isomerase (EC 5.3.1.4)): 6 of 11 genomes (ABC0408, OB2797, BSU28800, BLi03028, BPUM_2327, RBAM_025860)
- licA (PTS system, cellobiose-specific IIA component (EC 2.7.1.69)): 6 of 11 genomes (ABC0483, OB2762, BSU38570, BLi04087, BPUM_3504, RBAM_035770)
- lutR (Lactate-responsive regulator, GntR family): 6 of 11 genomes (OB0369, BSU34180, GK0396, BH1835, RBAM_031490, Aflv_2010)
- acoR (Transcriptional activator of acetoin dehydrogenase operon AcoR): 6 of 11 genomes (BSU08100, BC2766, BH1826, BLi00853, BPUM_0455, RBAM_008340)
- gmuA (PTS system, cellobiose-specific IIA component (EC 2.7.1.69)): 6 of 11 genomes (BSU05820, GK1858, BH3920, BLi02563, BPUM_2120, RBAM_035880)
- iolJ (Fructose-bisphosphate aldolase class II (EC 4.1.2.13)): 6 of 11 genomes (BSU39670, BC5335, BH2314, BLi04242, Pjdr2_6054, RBAM_036690)
- mrp (Scaffold protein for [4Fe-4S] cluster assembly ApbC, MRP-like): 6 of 11 genomes (BSU01540, BC0168, BLi00172, BPUM_0145, RBAM_001800, Aflv_0142)
- treP (PTS system, trehalose-specific enzyme II, BC component (EC 2.7.1.69)): 6 of 11 genomes (BSU07800, BC0631, BH2216, BLi00796, BPUM_0728, RBAM_007970)
- mmgA (3-ketoacyl-CoA thiolase [isoleucine degradation] (EC 2.3.1.16)): 6 of 11 genomes (BSU24170, GK3397, BH3801, BPUM_3373, RBAM_022450, Aflv_2739)
- mmgB (3-hydroxybutyryl-CoA dehydrogenase (EC 1.1.1.157)): 6 of 11 genomes (BSU24160, GK3395, BH3800, BPUM_3372, RBAM_022440, Aflv_2738)
- mmgC (Acyl-CoA dehydrogenase, short-chain specific (EC 1.3.99.2)): 6 of 11 genomes (BSU24150, GK3394, BH3799, BPUM_3371, RBAM_022430, Aflv_2737)
- drm (Phosphopentomutase (EC 5.4.2.7)): 6 of 11 genomes (BSU23500, BC4087, BLi02500, BPUM_2081, RBAM_021610, Aflv_0998)
- iolA (Methylmalonate-semialdehyde dehydrogenase [inositol] (EC 1.2.1.27)): 5 of 11 genomes (ABC0422, BSU39760, BH2312, BLi04251, RBAM_036780)
- iolB (5-deoxy-glucuronate isomerase (EC 5.3.1.-)): 5 of 11 genomes (ABC0423, BSU39750, BH2320, BLi04250, RBAM_036770)
- iolC (5-keto-2-deoxygluconokinase (EC 2.7.1.92)): 5 of 11 genomes (ABC0424, BSU39740, BH2319, BLi04249, RBAM_036760)
- iolD (Epi-inositol hydrolase (EC 3.7.1.-)): 5 of 11 genomes (ABC0425, BSU39730, BH2318, BLi04248, RBAM_036750)
- iolE (Inosose dehydratase (EC 4.2.1.44)): 5 of 11 genomes (ABC0426, BSU39720, BH2317, BLi04247, RBAM_036740)
- iolG (Myo-inositol 2-dehydrogenase 1 (EC 1.1.1.18)): 5 of 11 genomes (ABC0427, BSU39700, BH2316, BLi04245, RBAM_036720)
- ganA (Beta-galactosidase (EC 3.2.1.23)): 5 of 11 genomes (ABC3516, BSU34130, BH2022, BLi00447, BPUM_3617)
- abnB (Alpha-N-arabinofuranosidase 2 (EC 3.2.1.55)): 5 of 11 genomes (ABC3369, BSU39330, BH1878, BLi04220, RBAM_036390)
- xynB (Beta-xylosidase (EC 3.2.1.37)): 5 of 11 genomes (ABC0554, BSU17580, BH1068, BPUM_1831, RBAM_017330)
- kduI (4-deoxy-L-threo-5-hexosulose-uronate ketol-isomerase (EC 5.3.1.17)): 5 of 11 genomes (ABC0994, BSU22130, BH2166, BLi03829, BPUM_3246)
- apbA (2-dehydropantoate 2-reductase (EC 1.1.1.169)): 5 of 11 genomes (ABC2368, BSU15110, BLi01728, BPUM_1404, RBAM_014970)
- yllA (Hypothetical membrane spanning protein): 5 of 11 genomes (ABC2366, BSU15120, BLi01729, BPUM_1405, RBAM_014980)
- galT (Galactose-1-phosphate uridylyltransferase (EC 2.7.7.10)): 5 of 11 genomes (ABC3220, BSU38190, BLi04284, BPUM_3466, RBAM_035450)
- ytcQ (Sugar ABC transporter substrate-binding protein): 5 of 11 genomes (ABC1144, BSU30160, BH0482, BLi03168, BPUM_2665)
- ytcP (ABC superfamily ATP binding cassette transporter, membrane protein): 5 of 11 genomes (ABC1146, BSU30170, BH0481, BLi03169, BPUM_2666)
- araR (Transcriptional repressor of arabinoside utilization operon, GntR family): 5 of 11 genomes (OB2800, BSU33970, BLi02061, BPUM_2330, RBAM_031330)
- araE (Arabinose-proton symporter): 5 of 11 genomes (OB2796, BSU33960, BLi02065, BPUM_2326, RBAM_031320)
- lrgA (Antiholin-like protein LrgA): 5 of 11 genomes (BSU28910, BC5439, BLi03037, BPUM_2534, RBAM_025950)
- lrgB (LrgA-associated membrane protein LrgB): 5 of 11 genomes (BSU28900, BC5438, BLi03036, BPUM_2533, RBAM_025940)
- pdp (Pyrimidine-nucleoside phosphorylase (EC 2.4.2.2)): 5 of 11 genomes (BSU39400, BLi04227, BPUM_3585, RBAM_036460, Aflv_1000)
- gmuR (Transcriptional regulator of glucomannan utilization, GntR family): 5 of 11 genomes (BSU05850, GK1855, BH3917, BLi02559, BPUM_2117)
- acuA (Acetyltransferase AcuA, acetyl-CoA synthetase inhibitor): 5 of 11 genomes (BSU29690, BLi03120, BPUM_2617, RBAM_026810, Aflv_0461)
- acuB (Component of the acetoin degradation regulation pathway): 5 of 11 genomes (BSU29700, BLi03121, BPUM_2618, RBAM_026820, Aflv_0460)
- acuC (Acetoin dehydrogenase): 5 of 11 genomes (BSU29710, BLi03122, BPUM_2619, RBAM_026830, Aflv_0459)
- sucC (Succinyl-CoA ligase [ADP-forming] beta chain (EC 6.2.1.5)): 5 of 11 genomes (BSU16090, GK1208, BLi01829, BPUM_1507, RBAM_015920)
- sucD (Succinyl-CoA ligase [ADP-forming] alpha chain (EC 6.2.1.5)): 5 of 11 genomes (BSU16100, GK1209, BLi01830, BPUM_1508, RBAM_015930)
- glcK (Glucokinase (EC 2.7.1.2)): 5 of 11 genomes (BSU24850, BC4260, BH1425, BPUM_2215, Aflv_0895)
- glsA1 (Glutaminase (EC 3.5.1.2)): 5 of 11 genomes (BSU02430, BH2717, BLi00274, BPUM_0244, RBAM_002800)
- gatC (Aspartyl (EC 6.3.5.6)/Glutamyl (EC 6.3.5.7) -tRNA amidotransferase subunit C): 5 of 11 genomes (BSU06670, BH0190, BLi00730, BPUM_0644, RBAM_007070)
- gatA (Aspartyl (EC 6.3.5.6)/Glutamyl (EC 6.3.5.7) -tRNA amidotransferase subunit A): 5 of 11 genomes (BSU06680, BH0192, BLi00731, BPUM_0645, RBAM_007080)
- gatB (Aspartyl (EC 6.3.5.6)/Glutamyl (EC 6.3.5.7) -tRNA amidotransferase subunit B): 5 of 11 genomes (BSU06690, BH0191, BLi00732, BPUM_0646, RBAM_007090)
- ackA (Acetate kinase (EC 2.7.2.1)): 5 of 11 genomes (BSU29470, BLi03086, BPUM_2579, RBAM_026400, Aflv_0480)
- treA (Trehalose-6-phosphate hydrolase (EC 3.2.1.93)): 5 of 11 genomes (BSU07810, BC0632, BLi00797, BPUM_0729, RBAM_007980)
- glpT (MFS family major facilitator transporter, glycerol-3-phosphate:cation symporter): 5 of 11 genomes (BSU02140, BC0656, BLi04255, BPUM_0182, RBAM_002610)
- punA (Purine nucleoside phosphorylase (EC 2.4.2.1)): 5 of 11 genomes (BSU23490, BLi02499, BPUM_2080, RBAM_021600, Aflv_0999)
- msmR (Transcriptional regulator of alpha-galactoside utilization, LacI family): 5 of 11 genomes (BSU30260, BH2227, BLi01139, BPUM_1754, RBAM_027180)
- msmE (Multiple sugar ABC transporter, substrate-binding protein): 5 of 11 genomes (BSU30270, BH2226, BLi01140, BPUM_1753, RBAM_027190)
- msmF (Multiple sugar ABC transporter, membrane-spanning permease protein MsmF): 5 of 11 genomes (BSU30280, BH2225, BLi01141, BPUM_1752, RBAM_027200)
- msmG (Multiple sugar ABC transporter, membrane-spanning permease protein MsmG): 5 of 11 genomes (BSU30290, BH2224, BLi01142, BPUM_1751, RBAM_027210)
- dat (Branched-chain amino acid aminotransferase (EC 2.6.1.42)): 5 of 11 genomes (BC1396, GK2662, BLi02962, BPUM_2473, Aflv_0590)
- yjmF (D-mannonate oxidoreductase (EC 1.1.1.57)): 4 of 11 genomes (ABC0632, BSU12350, BH1067, RBAM_017990)
- cycB (Maltose/maltodextrin ABC transporter, substrate binding periplasmic protein): 4 of 11 genomes (ABC3520, BSU34160, BH2019, BPUM_3613)
- ganP (Maltose/maltodextrin ABC transporter, permease protein): 4 of 11 genomes (ABC3519, BSU34150, BH2020, BPUM_3614)
- ganQ (ABC-type maltose/maltodextrin transport system, permease component): 4 of 11 genomes (ABC3518, BSU34140, BH2021, BPUM_3615)
- araF (L-arabinose-binding periplasmic protein precursor AraF (TC 3.A.1.2.2)): 4 of 11 genomes (ABC0409, GK1910, BH3442, BLi00442)
- araG (L-arabinose transport ATP-binding protein AraG (TC 3.A.1.2.2)): 4 of 11 genomes (ABC0410, GK1909, BH3441, BLi00443)
- araH (L-arabinose transport system permease protein (TC 3.A.1.2.2)): 4 of 11 genomes (ABC0411, GK1908, BH3440, BLi00444)
- kdgT (2-keto-3-deoxygluconate permease (KDG permease)): 4 of 11 genomes (ABC0308, OB1011, BSU22090, BLi03825)
- hop (Candidate type III effector Hop protein): 4 of 11 genomes (ABC0307, OB1012, BLi03700, BPUM_2973)
- pdxA (4-hydroxythreonine-4-phosphate dehydrogenase (EC 1.1.1.262)): 4 of 11 genomes (ABC0306, OB1013, BLi03699, BPUM_2972)
- lctP (L-lactate permease): 4 of 11 genomes (ABC0974, OB0368, BH1831, Aflv_0347)
- mmgE (2-methylcitrate dehydratase (EC 4.2.1.79)): 4 of 11 genomes (ABC1806, OB2268, BSU24130, RBAM_022410)
- prpB (Methylisocitrate lyase (EC 4.1.3.30)): 4 of 11 genomes (ABC1807, OB2267, BSU24120, RBAM_022400)
- glvR (Transcriptional activator of maltose utilization, RpiR family): 4 of 11 genomes (ABC3579, BSU08190, BLi00856, RBAM_008370)
- glvC (PTS system, maltose and glucose-specific IIC component (EC 2.7.1.69) / PTS system, maltose and glucose-specific IIB component (EC 2.7.1.69)): 4 of 11 genomes (ABC3580, BSU08200, BLi00857, RBAM_008380)
- glvA (Maltose-6'-phosphate glucosidase (EC 3.2.1.122)): 4 of 11 genomes (ABC3581, BSU08180, BLi00855, RBAM_008360)
- bglP1 (PTS system, beta-glucoside-specific enzyme II, ABC component): 4 of 11 genomes (ABC3790, BH0296, BLi04200, BPUM_0209)
- gntZ (6-phosphogluconate dehydrogenase, decarboxylating (EC 1.1.1.44)): 4 of 11 genomes (ABC1926, OB3187, BSU40080, BLi04289)
- galK (Galactokinase (EC 2.7.1.6)): 4 of 11 genomes (ABC3219, BLi04282, BPUM_3468, RBAM_035460)
- araM (Glycerol dehydrogenase (EC 1.1.1.6)): 4 of 11 genomes (ABC0405, BSU28760, BLi03025, RBAM_025820)
- araB (Ribulokinase (EC 2.7.1.16)): 4 of 11 genomes (ABC0407, BSU28790, BLi03027, RBAM_025850)
- licR (Transcriptional antiterminator of lichenan operon, BglG family): 4 of 11 genomes (ABC0485, OB2764, BC0806, BLi04090)
- gntP (H+:gluconate symporter): 4 of 11 genomes (ABC1109, OB3188, BSU40070, BLi04288)
- iolF (Minor myo-inositol transporter): 4 of 11 genomes (OB0494, BSU39710, BLi04246, RBAM_036730)
- nupC (Nucleoside permease NupC): 4 of 11 genomes (BSU39410, BLi04228, BPUM_3586, RBAM_036470)
- cstA (Carbon starvation-induced membrane protein): 4 of 11 genomes (BSU28710, BLi03019, BPUM_2525, RBAM_025770)
- iolI (Inosose isomerase (EC 5.3.99.-)): 4 of 11 genomes (BSU39680, BH2315, BLi04243, RBAM_036700)
- ywfI (Predicted heme peroxidase involved in anaerobic stress response): 4 of 11 genomes (BSU37670, BH3825, BPUM_3416, RBAM_034860)
- ykoM (Putative transcriptional regulator, MarR family): 4 of 11 genomes (BSU13340, BLi01493, BPUM_1233, RBAM_013160)
- yqgQ (Hypothetical Cytosolic Protein): 4 of 11 genomes (BSU24860, BC4261, BPUM_2216, Aflv_0894)
- rhiL (Putatuve rhamnogalacturonides ABC transporter, substrate-binding protein): 4 of 11 genomes (BSU06970, BH1117, BLi01368, Pjdr2_3535)
- rhiF (Putatuve rhamnogalacturonides ABC transporter, permease component 1): 4 of 11 genomes (BSU06980, BH1118, BLi01369, Pjdr2_3534)
- rhiG (Putatuve rhamnogalacturonides ABC transporter, permease component 2): 4 of 11 genomes (BSU06990, BH1119, BLi01370, Pjdr2_3533)
- uxaC (Uronate isomerase (EC 5.3.1.12)): 4 of 11 genomes (BSU12300, BLi03516, BPUM_2987, RBAM_012380)
- exuR (Transcriptional repressor of hexuronate utilization operon, LacI family): 4 of 11 genomes (BSU12370, BLi03514, BPUM_2986, RBAM_012400)
- uxaB (Altronate oxidoreductase (EC 1.1.1.58)): 4 of 11 genomes (BSU12380, BLi03513, BPUM_2985, RBAM_012410)
- uxaA (Altronate hydrolase (EC 4.2.1.7)): 4 of 11 genomes (BSU12390, BLi03512, BPUM_2984, RBAM_012420)
- cccA (Membrane-attached cytochrome c550): 4 of 11 genomes (BSU25190, BLi02710, BPUM_2252, RBAM_023500)
- ylbB (CBS domain protein): 4 of 11 genomes (BSU14950, BLi01712, BPUM_1387, RBAM_014810)
- ylbC (Uncharacterized secreted protein with SCP domain): 4 of 11 genomes (BSU14960, BLi01713, BPUM_1388, RBAM_014820)
- acoA (Acetoin dehydrogenase E1 component alpha-subunit (EC 1.2.4.-)): 4 of 11 genomes (BSU08060, BLi00849, BPUM_0451, RBAM_008300)
- bglS (Endo-beta-1,3-1,4 glucanase (Licheninase) (EC 3.2.1.73)): 4 of 11 genomes (BSU39070, BH3232, BPUM_0463, RBAM_036190)
- licB (PTS system, lichenan-specific IIB component (EC 2.7.1.69); PTS system, cellobiose-specific IIB component (EC 2.7.1.69)): 4 of 11 genomes (BSU38590, BLi04089, BPUM_3506, RBAM_035790)
- licC (PTS system, lichenan-specific IIC component (EC 2.7.1.69)): 4 of 11 genomes (BSU38580, BLi04088, BPUM_3505, RBAM_035780)
- licH (6-phospho-beta-glucosidase (EC 3.2.1.86)): 4 of 11 genomes (BSU38560, BLi04086, BPUM_3503, RBAM_035760)
- treR (Transcriptional repressor of trehalose operon, GntR family): 4 of 11 genomes (BSU07820, BLi00798, BPUM_0730, RBAM_007990)
- citM (Mg(2+) Citrate transporter (TC 2.A.11.1.1)): 4 of 11 genomes (BSU07610, BLi00221, BPUM_0710, RBAM_007810)
- glcD (Glycolate dehydrogenase (EC 1.1.99.14), subunit GlcD): 4 of 11 genomes (BSU28680, BLi00330, RBAM_025750, Aflv_2029)
- glcF (Predicted glycolate dehydrogenase, 2-subunit type (EC 1.1.99.14), iron-sulfur subunit GlcF): 4 of 11 genomes (BSU28690, BLi00329, RBAM_025760, Aflv_2030)
- bglP (PTS system, aryl-phospho-beta-glucoside-specific component IIABC (EC 2.7.1.69)): 4 of 11 genomes (BSU39270, BLi04215, BPUM_3566, RBAM_036360)
- bglH (Aryl-phospho-beta-D-glucosidase (EC 3.2.1.86)): 4 of 11 genomes (BSU39260, BLi04214, BPUM_3565, RBAM_036350)
- kdgA (4-Hydroxy-2-oxoglutarate aldolase (EC 4.1.3.16) / 2-dehydro-3-deoxyphosphogluconate aldolase (EC 4.1.2.14)): 4 of 11 genomes (BSU22100, BLi03826, BPUM_3243, RBAM_017970)
- glpQ (Glycerophosphoryl diester phosphodiesterase, periplasmic (EC 3.1.4.46)): 4 of 11 genomes (BSU02130, BLi04254, BPUM_0181, RBAM_002600)
- araN (Alpha-arabinosides ABC transport system, substrate-binding protein): 4 of 11 genomes (BSU28750, BH0905, BLi03024, RBAM_025810)
- araP (Alpha-arabinosides ABC transport system, permease protein 1): 4 of 11 genomes (BSU28740, BH0902, BLi03023, RBAM_025800)
- araQ (Alpha-arabinosides ABC transport system, permease protein 2): 4 of 11 genomes (BSU28730, BH0903, BLi03022, RBAM_025790)
- abfA (Alpha-N-arabinofuranosidase (EC 3.2.1.55)): 4 of 11 genomes (BSU28720, BLi03021, Pjdr2_3019, RBAM_025780)
- yjmD (Oxidoreductase, zinc-binding dehydrogenase family (EC 1.1.1.-)): 3 of 11 genomes (ABC0630, BSU12330, RBAM_017960)
- gmuE (Fructokinase (EC 2.7.1.4)): 3 of 11 genomes (ABC0316, BSU05860, RBAM_035910)
- scoA (Butyrate-acetoacetate CoA-transferase subunit A (EC 2.8.3.9)): 3 of 11 genomes (ABC4025, BSU38990, RBAM_018220)
- sdcS (Sodium:dicarboxylate cotransporter; di- and tricarboxylate transporters): 3 of 11 genomes (ABC3994, OB2540, BLi00488)
- dapA (Dihydrodipicolinate synthase family): 3 of 11 genomes (ABC0222, BLi03702, BPUM_2978)
- eutG (Alcohol dehydrogenase (EC 1.1.1.1)): 3 of 11 genomes (ABC0221, BLi03701, BPUM_2977)
- tctC (Tricarboxylate transport protein TctC): 3 of 11 genomes (ABC1013, OB3249, BLi01241)
- tctB (Tricarboxylate transport protein TctB): 3 of 11 genomes (ABC1014, OB3248, BLi01242)
- tctA (Tricarboxylate transport membrane protein TctA): 3 of 11 genomes (ABC1015, OB3247, BLi01243)
- citMII (Magnesium citrate secondary transporter): 3 of 11 genomes (ABC0100, BH0745, BPUM_3618)
- yngJ (Isovaleryl-CoA dehydrogenase (EC 1.3.99.10)): 3 of 11 genomes (ABC1506, GK1597, BH1130)
- xsa (Alpha-N-arabinofuranosidase 2 (EC 3.2.1.55)): 3 of 11 genomes (ABC3371, BSU28510, RBAM_025570)
- ywcB (Hypothetical membrane spanning protein): 3 of 11 genomes (ABC2686, OB2443, GK0929)
- ywcA (Putative sodium:proline symporter): 3 of 11 genomes (ABC2685, OB2442, GK0928)
- rmgR (Transcriptional regulator of rhamnogalacturonan utilization, AraC family): 3 of 11 genomes (ABC1143, OB2093, BH0483)
- RmgR (Transcriptional regulator of rhamnogalacturonan utilization, AraC/XylS family): 3 of 11 genomes (ABC1143, OB2093, BH0483)
- araL (Arabinose operon protein AraL): 3 of 11 genomes (ABC0404, BSU28770, RBAM_025830)
- lplB (Transmembrane lipoprotein): 3 of 11 genomes (ABC1135, BH1911, Pjdr2_1934)
- lplC (Polysaccharide ABC transporter permease): 3 of 11 genomes (ABC1136, BH1912, Pjdr2_1935)
- ugpB (ABC transporter, substrate-binding protein, putative): 3 of 11 genomes (ABC1137, BH1913, Pjdr2_1936)
- fabG (D-mannonate oxidoreductase (EC 1.1.1.57)): 3 of 11 genomes (OB3412, BH0707, BLi02115)
- levD (PTS-system fructose-specific enzyme IIA component (EC 2.7.1.69)): 3 of 11 genomes (OB3375, BSU27070, BLi02831)
- levF (PTS-system fructose-specific enzyme IIC component (EC 2.7.1.69)): 3 of 11 genomes (OB3374, BSU27050, BLi02829)
- levG (PTS system, mannose/fructose-specific IID component (EC 2.7.1.69)): 3 of 11 genomes (OB3373, BSU27040, BLi02828)
- dagA (Putative amino acid transporter): 3 of 11 genomes (OB0377, BH3926, BLi04274)
- ilvB (Acetolactate synthase large subunit (EC 2.2.1.6)): 3 of 11 genomes (OB2623, BSU28310, RBAM_025370)
- ilvH (Acetolactate synthase small subunit (EC 2.2.1.6)): 3 of 11 genomes (OB2622, BSU28300, RBAM_025360)
- ilvC (Ketol-acid reductoisomerase (EC 1.1.1.86)): 3 of 11 genomes (OB2621, BSU28290, RBAM_025350)
- leuA (2-isopropylmalate synthase (EC 2.3.3.13)): 3 of 11 genomes (OB2620, BSU28280, RBAM_025340)
- leuB (3-isopropylmalate dehydrogenase (EC 1.1.1.85)): 3 of 11 genomes (OB2619, BSU28270, RBAM_025330)
- leuC (3-isopropylmalate dehydratase large subunit (EC 4.2.1.33)): 3 of 11 genomes (OB2618, BSU28260, RBAM_025320)
- leuD (3-isopropylmalate dehydratase small subunit (EC 4.2.1.33)): 3 of 11 genomes (OB2617, BSU28250, RBAM_025310)
- gntR (Gluconate operon transcriptional repressor): 3 of 11 genomes (OB3190, BSU40050, BLi04286)
- gntK (Gluconokinase (EC 2.7.1.12)): 3 of 11 genomes (OB3189, BSU40060, BLi04287)
- iolH (Xylose isomerase (EC 5.3.1.5)): 3 of 11 genomes (BSU39690, BLi04244, RBAM_036710)
- rhiN1 (Rhamnogalacturonyl hydrolase (EC 3.2.1.172)): 3 of 11 genomes (BSU07000, BH1120, BLi01371)
- yesV (Putative integral inner membrane component): 3 of 11 genomes (BSU07040, BH1121, BLi01375)
- ganB (Arabinogalactan endo-1,4-beta-galactosidase precursor (EC 3.2.1.89)): 3 of 11 genomes (BSU34120, BH2023, BLi04276)
- glnT (Glutamine permease): 3 of 11 genomes (BSU02420, BPUM_0243, RBAM_002790)
- abnA (Arabinan endo-1,5-alpha-L-arabinosidase (EC 3.2.1.99)): 3 of 11 genomes (BSU28810, BLi03029, RBAM_025870)
- exuM (Melibiose carrier protein, Na+/melibiose symporter): 3 of 11 genomes (BSU12310, BLi03515, RBAM_012390)
- citH (Ca2+/citrate complex secondary transporter): 3 of 11 genomes (BSU39060, BC0562, RBAM_036180)
- ywcJ (Formate/nitrite family of transporters): 3 of 11 genomes (BSU38060, BC1308, Aflv_1436)
- cspD (Cold-shock protein, molecular chaperone, RNA-helicase co-factor): 3 of 11 genomes (BSU21930, BLi02332, RBAM_020070)
- yhaR (Enoyl-CoA hydratase (EC 4.2.1.17)): 3 of 11 genomes (BSU09880, BLi01062, RBAM_010120)
- manR (Transcriptional regulator of mannose utilization, BglG family): 3 of 11 genomes (BSU12000, BLi02111, RBAM_024210)
- acoB (Acetoin dehydrogenase E1 component beta-subunit (EC 1.2.4.-)): 3 of 11 genomes (BSU08070, BPUM_0452, RBAM_008310)
- acoC (Dihydrolipoamide acetyltransferase component (E2) of acetoin dehydrogenase complex (EC 2.3.1.-)): 3 of 11 genomes (BSU08080, BPUM_0453, RBAM_008320)
- acoL (Dihydrolipoamide dehydrogenase of acetoin dehydrogenase (EC 1.8.1.4)): 3 of 11 genomes (BSU08090, BPUM_0454, RBAM_008330)
- phoP (Alkaline phosphatase synthesis transcriptional regulatory protein PhoP): 3 of 11 genomes (BSU29110, BLi03059, RBAM_026150)
- phoR (Phosphate regulon sensor protein PhoR (SphS) (EC 2.7.13.3)): 3 of 11 genomes (BSU29100, BLi03058, RBAM_026140)
- xynP (Putative H+-xyloside symporter): 3 of 11 genomes (BSU17570, BPUM_1832, RBAM_017320)
- ccpC (Transcriptional regulators, LysR family): 3 of 11 genomes (BSU14140, BC3982, RBAM_013910)
- kduD (2-deoxy-D-gluconate 3-dehydrogenase (EC 1.1.1.125)): 3 of 11 genomes (BSU22140, BLi03830, BPUM_3247)
- dctA (C4-dicarboxylate transport protein): 3 of 11 genomes (BSU04470, BPUM_0419, RBAM_004800)
- kdgR (Transcriptional regulator of pectin utilization, LacI family): 3 of 11 genomes (BSU22120, BLi03828, BPUM_3245)
- kdgK (2-dehydro-3-deoxygluconate kinase (EC 2.7.1.45)): 3 of 11 genomes (BSU22110, BLi03827, BPUM_3244)
- pmi (Mannose-6-phosphate isomerase (EC 5.3.1.8)): 3 of 11 genomes (BSU35790, BLi03822, BPUM_3235)
- sacK (Fructokinase (EC 2.7.1.4)): 3 of 11 genomes (BC0773, BH1857, Aflv_2784)
- acsA2 (Acetoacetyl-CoA synthetase [leucine] (EC 6.2.1.16)): 3 of 11 genomes (BH1137, BLi02138, BPUM_1779)
- BH3447 (Two-component sensor histidine kinase): 3 of 11 genomes (BH3447, BLi00440, Pjdr2_0665)
- BH3446 (DNA-binding response regulator, AraC family): 3 of 11 genomes (BH3446, BLi00441, Pjdr2_0666)
- yjmC ((R)-2-hydroxyacid dehydrogenase, similar to L-sulfolactate dehydrogenase (EC 1.1.1.272)): 2 of 11 genomes (ABC4048, BSU12320)
- yvfO (Extracellular arabinogalactan endo-1,4-beta-galactosidase (EC 3.2.1.89)): 2 of 11 genomes (ABC3517, BPUM_3616)
- dctP (TRAP-type C4-dicarboxylate transport system, periplasmic component): 2 of 11 genomes (OB3403, BH0701)
- dctM (TRAP-type C4-dicarboxylate transport system, small permease component): 2 of 11 genomes (OB3404, BH0702)
- dctQ (TRAP-type C4-dicarboxylate transport system, large permease component): 2 of 11 genomes (OB3405, BH0703)
- BH3684 (Hypothetical protein): 2 of 11 genomes (OB2092, BH3684)
- gmuF (Mannose-6-phosphate isomerase (EC 5.3.1.8)): 2 of 11 genomes (BSU05870, RBAM_035920)
- gmuG (Mannan endo-1,4-beta-mannosidase precursor (EC 3.2.1.78)): 2 of 11 genomes (BSU05880, RBAM_035930)
- cimH (L-Malate Citrate symporter (TC 2.A.24.2.4)): 2 of 11 genomes (BSU38770, RBAM_036020)
- levE (PTS-system fructose-specific enzyme IIB component (EC 2.7.1.69)): 2 of 11 genomes (BSU27060, BLi02830)
- sacC (Levanase (EC 3.2.1.65)): 2 of 11 genomes (BSU27030, BLi02827)
- rhgR (Transcriptional regulator of rhamnogalacturonan utilization, AraC family): 2 of 11 genomes (BSU07010, BLi01372)
- yesT (Rhamnogalacturonan acetylesterase): 2 of 11 genomes (BSU07020, BLi01373)
- yesU (Hypothetical protein): 2 of 11 genomes (BSU07030, BLi01374)
- yesW (Predicted rhamnogalacturonan lyase in rhamnose utilization cluster): 2 of 11 genomes (BSU07050, BLi01376)
- yesX (Predicted rhamnogalacturonan lyase in rhamnose utilization cluster): 2 of 11 genomes (BSU07060, BLi01379)
- yesY (Possible rhamnogalacturan acetylesterase): 2 of 11 genomes (BSU07070, BLi01381)
- yesZ (Beta-galactosidase (EC 3.2.1.23)): 2 of 11 genomes (BSU07080, BLi01382)
- exuT (Hexuronate transporter): 2 of 11 genomes (BSU12360, RBAM_018010)
- amyE (Alpha-amylase precursor): 2 of 11 genomes (BSU03040, RBAM_003280)
- yxjC (D-beta-hydroxybutyrate permease): 2 of 11 genomes (BSU39000, RBAM_018230)
- scoB (3-oxoacid CoA-transferase( EC:2.8.3.5 )): 2 of 11 genomes (BSU38980, RBAM_018210)
- yxjF (D-beta-hydroxybutyrate dehydrogenase (EC 1.1.1.30)): 2 of 11 genomes (BSU38970, RBAM_018200)
- licC2 (PTS system, lichenan-specific IIC component (EC 2.7.1.69)): 2 of 11 genomes (BSU38390, RBAM_035650)
- endR (Probable HTH-type transcriptional regulator endR, LacI family): 2 of 11 genomes (GK1942, RBAM_018000)
- BH2954 (Protein kinase, ArgK family): 2 of 11 genomes (GK2369, Aflv_0967)
- ganR (Galactose operon repressor, GalR-LacI family of transcriptional regulators): 2 of 11 genomes (BH2018, BLi04281)
- bglB (Beta-glucosidase (EC 3.2.1.21); 6-phospho-beta-glucosidase (EC 3.2.1.86)): 2 of 11 genomes (BLi04199, BPUM_0210)
- galE (UDP-glucose 4-epimerase (EC 5.1.3.2)): 2 of 11 genomes (BLi04283, BPUM_3467)
- ABC0302 (Predicted transcriptional repressor of the hexuronate utilization operon, PurR family): 1 of 11 genomes (ABC0302)
- abf2 (Alpha-N-arabinofuranosidase 2 (EC 3.2.1.55)): 1 of 11 genomes (ABC3371)
- BH1876 (hypothetical protein): 1 of 11 genomes (ABC3370)
- licT (Beta-glucoside bgl operon antiterminator, BglG family): 1 of 11 genomes (ABC3791)
- BH2578 (Uncharacterized membrane protein): 1 of 11 genomes (ABC2367)
- ABC3348 (Predicted galactitol operon regulator (transcriptional antiterminator), BglG family / PTS system, mannitol/fructose-specific IIA component): 1 of 11 genomes (ABC3348)
- OB3410 (Predicted transcriptional repressor of the hexuronate utilization operon, PurR family): 1 of 11 genomes (OB3410)
- OB2756 (Predicted galactitol operon regulator (transcriptional antiterminator), BglG family / PTS system, mannitol/fructose-specific IIA component): 1 of 11 genomes (OB2756)
- araK (Ribulokinase (EC 2.7.1.16)/xylulokinase): 1 of 11 genomes (OB2799)
- BC3983 (CBS domain containing protein): 1 of 11 genomes (BC3983)
- GK3396 (Hypothetical protein): 1 of 11 genomes (GK3396)
- GK3207 (Predicted beta-glucoside-regulated ABC transport system, sugar-binding protein): 1 of 11 genomes (GK3207)
- GK3206 (Predicted beta-glucoside-regulated ABC transport system, permease component 1): 1 of 11 genomes (GK3206)
- GK3205 (Predicted beta-glucoside-regulated ABC transport system, permease component 2): 1 of 11 genomes (GK3205)
- BH3824 (Enoyl-CoA hydratase (EC 4.2.1.17)): 1 of 11 genomes (BH3824)
- BH0704 (Alpha-glucosidase (EC 3.2.1.20)): 1 of 11 genomes (BH0704)
- BH0705 (Uronate isomerase (EC 5.3.1.12)): 1 of 11 genomes (BH0705)
- BH1064 (ABC-type sugar transport system, substrate-binding protein): 1 of 11 genomes (BH1064)
- BH1065 (ABC-type sugar transport system, permease component): 1 of 11 genomes (BH1065)
- BH1066 (ABC-type sugar transport system, permease component): 1 of 11 genomes (BH1066)
- gudB (NAD-specific glutamate dehydrogenase (EC 1.4.1.2)): 1 of 11 genomes (BH2718)
- BH3680 (Predicted beta-xyloside ABC transporter, substrate-binding component): 1 of 11 genomes (BH3680)
- BH3681 (Predicted beta-xyloside ABC transporter, permease component): 1 of 11 genomes (BH3681)
- BH3682 (Predicted beta-xyloside ABC transporter, ATP-binding component): 1 of 11 genomes (BH3682)
- BH0193 (Predicted galactitol operon regulator (transcriptional antiterminator), BglG family / PTS system, mannitol/fructose-specific IIA component): 1 of 11 genomes (BH0193)
- BH3845 (Predicted beta-glucoside-regulated ABC transport system, sugar-binding protein): 1 of 11 genomes (BH3845)
- BH3846 (Predicted beta-glucoside-regulated ABC transport system, permease component 1): 1 of 11 genomes (BH3846)
- BH3847 (Predicted beta-glucoside-regulated ABC transport system, permease component 2): 1 of 11 genomes (BH3847)
- BLi01377 (Hypothetical protein): 1 of 11 genomes (BLi01377)
- yghZ (Putative ion-channel protein): 1 of 11 genomes (BLi01380)
- Aflv_2794 (Pyruvate formate-lyase activating enzyme (EC 1.97.1.4)): 1 of 11 genomes (BLi02131)
- BPUM_2976 (Probable sodium:solute symporter): 1 of 11 genomes (BPUM_2976)
- BPUM_2975 (Hypothetical protein): 1 of 11 genomes (BPUM_2975)
- BLi03703 (Sigma-L-dependent transcriptional regulator): 1 of 11 genomes (BPUM_2974)
- BPUM_3238 (Predicted beta-glucoside-regulated ABC transport system, sugar-binding protein): 1 of 11 genomes (BPUM_3238)
- BPUM_3237 (Predicted beta-glucoside-regulated ABC transport system, permease component 1): 1 of 11 genomes (BPUM_3237)
- BPUM_3236 (Predicted beta-glucoside-regulated ABC transport system, permease component 2): 1 of 11 genomes (BPUM_3236)
